MNXR187908: reaction in the MetaNetX namespace

Reaction: a (2E)-2-amino-3-sulfanylprop-2-enoyl-[HlmE non-ribosomal peptide synthetase] + a reduced two electron carrier = CPD-12087 + Acceptor
Not balanced or not checked.
Compounds:
- a (2E)-2-amino-3-sulfanylprop-2-enoyl-[HlmE non-ribosomal peptide synthetase] (MNXM164415; metacycM:2-Amino-3-sulfanylprop-2-enoate-HlmE), C17H29N4O9PS2*2, charge 0, SMILES [*]N[C@@H](COP(=O)([O-])OCC(C)(C)[C@@H](O)C(=O)NCCC(=O)NCCSC(=O)/C([NH3+])=C\S)C([*])=O
- a reduced two electron carrier (MNXM36; metacycM:Donor-H2), H4*, charge 0, SMILES [H][*]([H])([H])[H]
- CPD-12087 (MNXM6223; seedM:cpd23227), C17H32N4O9PS2*2, charge 1, SMILES [*][NH2+][C@@H](COP(=O)([O-])OCC(C)(C)[C@@H](O)C(=O)NCCC(=O)NCCSC(=O)[C@@H]([NH3+])CS)C([*])=O
- Acceptor (MNXM8975; keggC:C00028)

The same reaction in each source database:
- ModelSEED rxn48288: Acceptor + CPD-12087 = Donor-H2 + 2-Amino-3-sulfanylprop-2-enoate-HlmE
